Target: CCNT1
Organism: Homo sapiens
Identifier: O60563
Protein name: Cyclin-T1

Regulation collected from pathway and interaction resources:
- CDK9 (Cyclin-dependent kinase 9) acts on CCNT1 [BioGRID, DIP, HINT, HPRD, InnateDB, IntAct, Lit-BM-17, NetPath, PhosphoPoint, SPIKE; PMID 12115727, 12894230, 15528190, 21697490, 35524561, 9872325, 20535204, 20562857, 22959624, 26659056, 10465067, 10574912, 10958691, 11689688, 12588988, 12832472, 12944466, 15107825, 15328539, 18483487, 18566585, 19387490, 19914168, 20153263, 20851342, 21533037, 21729782, 21779453, 22292676, 23064645, 23252711, 23301767, 23471103, 24727379, 24843025, 27731797, 30146162, 30514815, 30649429, 32707033, 33306391, 33961781, 34647738, 35271311, 37967851, 9491887, 9499409, 10617616, 11145967, 11282025, 11713532, 11713533, 14627702, 22012619, 22988298, 14580347, 15546612, 15713661, 15713662, 16109377, 16980611, 17643375, 17700062, 19818711, 22483617, 23455922, 23602568, 24367103, 26186194]
- MAML1 (Mastermind-like protein 1) activates CCNT1 [SIGNOR; PMID 15546612]
- PLK1 (Serine/threonine-protein kinase PLK1) inhibits CCNT1 [PhosphoSite, RLIMS-P, SIGNOR, Sparser, iPTMnet; PMID 23977272]
- Signalling regulators without a cited paper, each inhibits CCNT1: CCNT2 [Wang]
- PML (Protein PML) induces transcription of CCNT1 [TRRUST; PMID 12727882]
- STAT6 (Signal transducer and activator of transcription 6) regulates transcription of CCNT1 [PAZAR; PMID 21828071]
- hsa-miR-198 targets the mRNA of CCNT1 [miRTarBase; PMID 19148268]
- hsa-miR-27b targets the mRNA of CCNT1 [miRTarBase; PMID 22205749]
- Phosphorylation at Ser564 by PLK1 [PhosphoSite, RLIMS-P, SIGNOR, Sparser; PMID 23977272]
- Binding partners, no direction known: AFF1 [HINT, Lit-BM-17; PMID 19956800, 20153263, 21030982, 24367103]; AFF4 [HINT, HPRD, IntAct; PMID 20153263, 21729782, 23471103, 24727379, 24843025, 27731797, 30514815, 33961781, 12065898]; AHR [HPRD, Lit-BM-17; PMID 12917420]; BRD4 [DIP, HINT, HPRD; PMID 17690245, 16109376, 24360279]; CCNT1 [HINT, HPRD, NetPath; PMID 12753906, 17540406, 23471103, 24727379, 12832472, 15528190]; GRN [HPRD, SPIKE; PMID 12588988, 16713569]; HEXIM1 [DIP, HINT, HPRD, IntAct, Lit-BM-17; PMID 17724342, 12832472, 15201869, 15855166, 15940264, 18281698, 18483487, 19387490, 26324325, 33961781, 14580347, 15169877, 16109377, 24367103, 26186194]; HEXIM2 [HINT, HPRD; PMID 15994294, 33961781]; MYC [HINT, HPRD; PMID 11673469, 12944920]; PML [HPRD, Lit-BM-17; PMID 12727882]

Intercellular roles and location: intracellular
NetPath pathways: Tumor necrosis factor (TNF) alpha